SAA1: pathway-derived functional interactions
Reactome functional interaction network. Organism: Homo sapiens.

- SAA1 acts on [activation] NFKB1, NFKB2, RELA.
- SAA1 is acted on by [catalysis, shared input] CYSLTR1, CYSLTR2.
- SAA1 is acted on by [expression control] CEBPA, CEBPB, STAT3.
- SAA1 is functionally linked, without direction, to [same complex, shared input] AGER, FPR2, GNA11, GNA14, GNA15, GNAI1, GNAI2, GNAI3, GNAQ, GNAT3, GNB1, GNG2, MAPK1, MAPK3, SCARB1.
- SAA1 is inhibited by (-) [inhibition] GPSM1, GPSM3.